Automatic matches of the figure's words to Homo sapiens gene names (unchecked): IL6, MAPK10, STAT6, STAT3, STAT5A, STAT4, IL11, PIK3CD, STAT5B, PIK3R6, JAK2, PIK3R4, PIK3CA, STAT2, PIK3R5, MAPK3, MAPK8, MAPK11, MAPK9, MAPK13, JAK3, TYK2, PIK3CB, JAK1, MAPK12, IL6R, STAT1, MAPK1, PIK3CG, MAPK14, PIK3R3

Caption: Schematic illustration of IL-6 and IL-11 signaling. IL-6 (dark blue) binds to membrane-bound and soluble forms of the IL-6R (light blue), which leads to gp130 (brown) homodimerization and subsequent activation of the intracellular signaling pathways Jak/STAT, MAPK, and PI3K. Similarly, IL-11 (dark green) can bind to both membrane-bound and soluble forms of the IL-11R (light green), and both lead to homodimerization of gp130. Whereas activation of Jak/STAT, MAPK, and PI3K has been shown for signaling via the membrane-bound IL-11R, formally only activation of the Jak/STAT pathway via the sIL-11R has been demonstrated.
Paper: Generation of Soluble Interleukin-11 and Interleukin-6 Receptors: A Crucial Function for Proteases during Inflammation. Juliane Lokau, et al. Mediators Inflamm. 2016;2016:1785021. PMC4963573, F1
Pathway figure: IL-6 and IL-11 signaling
